Organism: Nocardia farcinica (strain IFM 10152)

Sub-pathway: phosphatidylethanolamine from CDP-diacylglycerol
Step 2 of 2: Phosphatidylserine decarboxylase proenzyme, gene psd (NFA_52810), UniProt Q5YNV8, EC 4.1.1.65
  a 1,2-diacyl-sn-glycero-3-phospho-L-serine + H(+) = a 1,2-diacyl-sn-glycero-3-phosphoethanolamine + CO2 [RHEA:20828]
  Cofactors: pyruvate
  Location: Cell membrane; Peripheral membrane protein
  Function: Catalyzes the formation of phosphatidylethanolamine (PtdEtn) from phosphatidylserine (PtdSer).
  Evidence for the pathway: by sequence model

Pathway: phosphatidylethanolamine biosynthesis (phospholipid metabolism) in Nocardia farcinica (strain IFM 10152).
